Type: protein
Organism: Homo sapiens

Targets:
[this protein] up-regulates the activity of GNA15 by binding. PMID 33886554
[this protein] up-regulates the activity of GNAI1 by binding. PMID 33886554
[this protein] up-regulates the activity of GNAS by binding. PMID 33886554

Regulator: GPR62
Identifier: Q9BZJ7
Protein name: G protein-coupled receptor 62